Metabolism of NAD+
Reciprocal Regulation of Metabolic Reprogramming and Epigenetic Modifications in Cancer. Xilan Yu, et al. Front Genet. 2018;9:394. PMC6156463, F4

Metabolism of NAD+. Sirtuins consume NAD+ and produce nicotinamide (NAM). NAM is recycled to produce NAD+ by the NAD+ salvage pathway. In the NAD+ salvage pathway, NAM is converted to nicotinamide mononucleotide (NMN) by nicotinamide phosphoribosyltransferase (NAMPT), and NMN is then converted to NAD+ by nicotinamide mononucleotide adenylyltransferases (NMNATs). AMPK is required for NAMPT expression and thus controls intracellular NAD+. NAM, nicotinamide; NAMPT, nicotinamide phosphoribosyltransferase; NMNATs, nicotinamide mononucleotide adenylyltransferases; PRPP, phosphoribosyl pyrophosphate.

Text mining of the figure suggests these Homo sapiens genes: PRKAA1, PRKAA2, PRKAB1, PRKAB2, PRKAG1, PRKAG2, PRKAG3, ATP8A2, NAMPT, STAC3
